Inhibition of vitamin K metabolic process via inhibition of VKORC1 by warfarin; antidotal effect of AIFM2/FSP1 that suppresses ferroptosis (Human)
GO-CAM causal activity model. Organism: Homo sapiens.

Activities:
1. vitamin-K-epoxide reductase (warfarin-insensitive) activity, enabled by VKORC1 [direct assay: PMID 33154105]
   2,3-epoxyphylloquinone => phylloquinone [PMID 33154105]
   occurs in: endoplasmic reticulum membrane [PMID 22923610]
   part of: vitamin K metabolic process [PMID 33154105]
   small-molecule inhibitor (-): (S)-warfarin(1-)
   provides input for step 2 (VKORC1 vitamin-K-epoxide reductase (warfarin-sensitive) activity) [direct assay: PMID 33154105]

2. vitamin-K-epoxide reductase (warfarin-sensitive) activity, enabled by VKORC1 [direct assay: PMID 33154105]
   phylloquinone => phyllohydroquinone [PMID 33154105]
   occurs in: endoplasmic reticulum membrane [PMID 22923610]
   part of: vitamin K metabolic process [PMID 33154105]
   small-molecule inhibitor (-): (S)-warfarin(1-)
   provides input for step 4 (GGCX gamma-glutamyl carboxylase activity) [direct assay: PMID 33154105]

3. oxidoreductase activity, acting on NAD(P)H, quinone or similar compound as acceptor, enabled by AIFM2 [direct assay: PMID 35922516]
   phylloquinone => phyllohydroquinone [PMID 33154105, PMID 35922516]
   occurs in: lipid droplet [PMID 31634900]
   part of: cellular detoxification (part of vitamin K metabolic process (part of negative regulation of ferroptosis)) [PMID 35922516]
   provides input for step 4 (GGCX gamma-glutamyl carboxylase activity) [direct assay: PMID 35922516]

4. gamma-glutamyl carboxylase activity, enabled by GGCX [direct assay: PMID 17073445]
   phyllohydroquinone => 2,3-epoxyphylloquinone [PMID 17073445]
   occurs in: endoplasmic reticulum membrane [PMID 10910912]
   part of: vitamin K metabolic process [PMID 17073445]
   provides input for step 1 (VKORC1 vitamin-K-epoxide reductase (warfarin-insensitive) activity) [direct assay: PMID 17073445]

Gene products: AIFM2, GGCX, VKORC1